Macrothrombocytopenia-Stomatocytosis, Mediterranean
Organism: Homo sapiens
Source: DisGeNet, disease

Members (2):
1. ABCG5, ABCG8